Pathway figure: Metabolic control of vascular redox signaling
Paper: Reactive oxygen species and the control of vascular function. Michael S. Wolin. Am J Physiol Heart Circ Physiol. 2009 Mar;296(3):H539-H549. PMC2660242, F2

Caption: Metabolic control of vascular redox signaling. The redox status of cytosolic NADH generated primarily by the glyceraldehyde-3-phosphate dehydrogenase (GAPDH) in glycolysis and cytosolic NADPH derived from glucose-6-phosphate (G-6-P) metabolism by glucose-6-phosphate dehydrogenase (G6PD) and the pentose phosphate pathway (PPP) are hypothesized to control signaling mechanisms through their influence in providing NAD(P)H to support ROS generation by Nox oxidases and processes directly regulated by NADP(H) redox. Note that the lactate dehydrogenase (LDH) reaction and mitochondrial shuttles normally function to maintain very low levels of cytosolic NADH, allowing high levels of lactate (Lac) to regulate signaling through increasing NADH and ROS generation by Nox oxidases. Some of the signaling mechanisms we have observed to be regulating contractile function in bovine arteries by these metabolic redox control systems, including cGMP signaling, extracellular signal-regulated kinase (ERK), potassium (K+) channels, and processes controlled by NADP(H) redox (NADP/NADPH) that coordinate the lowering of cytosolic calcium (Ca2+), are included in the model shown.
